4 reactions in ModelSEED biochemistry, ordered through shared intermediates.

1. rxn19229 | beta-D-glucuronoside glucuronosohydrolase | H2O + Beta-D-Glucuronides <=> Alcohols + GLUCURONATE | EC 3.2.1.31
2. rxn19820 | D-glucuronate isomerase | GLUCURONATE <=> FRUCTURONATE | EC 5.3.1.12; dG'0 -0.5 +/- 0.1 kcal/mol (eQuilibrator)
3. rxn47234 | unnamed reaction | Glucuronate <=> FRUCTURONATE | dG'0 1.4 +/- 0.4 kcal/mol (eQuilibrator)
4. rxn41462 | unnamed reaction | H2O + Beta-D-Glucuronides <=> Glucuronate + Alcohols | EC 3.2.1.31

These steps belong to the MetaCyc pathway β-D-glucuronide and D-glucuronate degradation.
Classes: D-Glucuronate Degradation; Sugar Acid Degradation; Sugar Derivative Degradation; Carboxylate Degradation; Secondary Metabolite Degradation; Degradation/Utilization/Assimilation
Contained in: superpathway of β-D-glucuronosides degradation; superpathway of hexuronide and hexuronate degradation; superpathway of microbial D-galacturonate and D-glucuronate degradation